FURIN: innate immunity interactions
Curated in InnateDB. Organism: Homo sapiens.

- Cleavage reaction involving SPINK5 and FURIN (protein cleavage; FURIN as enzyme, SPINK5 as enzyme target). protease assay, PMID 12667078; cleavage assay, fibroblast, kidney, PMID 12915442
- MMP28 interacts with FURIN (physical association; MMP28 dna). anti tag coimmunoprecipitation, fibroblast, kidney, PMID 21152186